HexR regulon
Yersinia pestis KIM, RegPrecise 3

Biological process: Central carbohydrate metabolism
Effector: 2-keto-3-deoxy-6-phosphogluconate
Regulator family: RpiR
Regulator locus tag: y2245
Regulog: HexR - Enterobacteriales
Regulator type: Transcription factor
Regulation mode: repressor
Size: 3 genes in 3 operons
Method: comparative genomics reconstruction; positions are relative to the first gene's start codon

Regulated operons:
Operon zwf
  Sites: ACGTCATAAAATTACAT at -184 (score 4.8); ATGTAAGAAAATTACAA at -50 (score 5.7)
  zwf (y2244): Glucose-6-phosphate 1-dehydrogenase (EC 1.1.1.49)
Operon ybfA
  Site: ACGTAACAAAATTACGA at -60 (score 5)
  ybfA (y1267): Putative exported protein
Operon hexR
  Sites: TTGTAATTTTCTTACAT at -328 (score 5.7); ATGTAATTTTATGACGT at -194 (score 4.8)
  hexR (y2245): Central carbohydrate metabolism transcription regulator HexR, RpiR family
